Drug: Phenylephrine bitartrate (USP)
KEGG drug D08966

[Properties]
Formula: C9H13NO2. C4H6O6
Exact mass: 317.1111
Mol weight: 317.29

[Efficacy]
Vasoconstrictor, alpha1-Adrenergic receptor agonist

[Targets]
ADRA1

[Pathways of the targets]
Calcium signaling pathway (hsa04020)
Neuroactive ligand-receptor interaction (hsa04080)
Adrenergic signaling in cardiomyocytes (hsa04261)
Vascular smooth muscle contraction (hsa04270)

[Class]
Cardiovascular agent
DG01703  Cardiotonic
DG01702  Phenethylamine cardiotonic
DG01456  Adrenergic receptor agonist
DG01450  alpha-Adrenergic receptor agonist
DG01448  alpha1-Adrenergic receptor agonist

[Classification]
Anatomical Therapeutic Chemical (ATC) classification > C CARDIOVASCULAR SYSTEM > C01 CARDIAC THERAPY > C01C CARDIAC STIMULANTS EXCL. CARDIAC GLYCOSIDES > C01CA Adrenergic and dopaminergic agents > C01CA06 Phenylephrine
Anatomical Therapeutic Chemical (ATC) classification > C CARDIOVASCULAR SYSTEM > C05 VASOPROTECTIVES > C05A AGENTS FOR TREATMENT OF HEMORRHOIDS AND ANAL FISSURES FOR TOPICAL USE > C05AX Other agents for treatment of hemorrhoids and anal fissures for topical use > C05AX06 Phenylephrine
Anatomical Therapeutic Chemical (ATC) classification > R RESPIRATORY SYSTEM > R01 NASAL PREPARATIONS > R01A DECONGESTANTS AND OTHER NASAL PREPARATIONS FOR TOPICAL USE > R01AA Sympathomimetics, plain > R01AA04 Phenylephrine
Anatomical Therapeutic Chemical (ATC) classification > R RESPIRATORY SYSTEM > R01 NASAL PREPARATIONS > R01A DECONGESTANTS AND OTHER NASAL PREPARATIONS FOR TOPICAL USE > R01AB Sympathomimetics, combinations excl. corticosteroids > R01AB01 Phenylephrine
Anatomical Therapeutic Chemical (ATC) classification > R RESPIRATORY SYSTEM > R01 NASAL PREPARATIONS > R01B NASAL DECONGESTANTS FOR SYSTEMIC USE > R01BA Sympathomimetics > R01BA03 Phenylephrine
Anatomical Therapeutic Chemical (ATC) classification > S SENSORY ORGANS > S01 OPHTHALMOLOGICALS > S01F MYDRIATICS AND CYCLOPLEGICS > S01FB Sympathomimetics excl. antiglaucoma preparations > S01FB01 Phenylephrine
Anatomical Therapeutic Chemical (ATC) classification > S SENSORY ORGANS > S01 OPHTHALMOLOGICALS > S01G DECONGESTANTS AND ANTIALLERGICS > S01GA Sympathomimetics used as decongestants > S01GA05 Phenylephrine
Drug groups > Cardiovascular agent > DG01703  Cardiotonic > DG01702  Phenethylamine cardiotonic > DG00215  Phenylephrine
Drug groups > Cardiovascular agent > DG01456  Adrenergic receptor agonist > DG01450  alpha-Adrenergic receptor agonist > DG01448  alpha1-Adrenergic receptor agonist > DG00215  Phenylephrine
Target-based classification of drugs > G Protein-coupled receptors > Rhodopsin family > Adrenaline > ADRA1

[Comment]
Phenethylamine derivative
See
ATC code: C01CA06 C05AX06 R01AA04 R01AB01 R01BA03 S01FB01 S01GA05
Chemical structure group: DG00215
Product (DG00215): D00511<JP/US>

[Cross-references]
CAS: 17162-39-9
PubChem: 96025649
LigandBox: D08966
NIKKAJI: J321.100B
